dlx6a (ZFIN:ZDB-GENE-980526-448)
Organism: Danio rerio
Type: Gene Ontology causal activity model

Annotated activities:
- dlx6a acts causally upstream of or within neural tube formation [PMID 30889190]
- dlx6a acts causally upstream of or within medial fin morphogenesis [PMID 24858471]
- dlx6a acts causally upstream of or within pectoral fin development [PMID 24858471]